Riboflavin biosynthesis in Exiguobacterium artemiae (strain DSM 17290 / CCUG 55495 / CIP 109462 / JCM 13490 / 255-15) (Exiguobacterium sibiricum)

Class: Cofactor biosynthesis

Sub-pathway: riboflavin from 2-hydroxy-3-oxobutyl phosphate and 5-amino-6-(D-ribitylamino)uracil
Step 1 of 2: 6,7-dimethyl-8-ribityllumazine synthase, gene ribH (Exig_2713), UniProt B1YEJ3, EC 2.5.1.78
  (2S)-2-hydroxy-3-oxobutyl phosphate + 5-amino-6-(D-ribitylamino)uracil = 6,7-dimethyl-8-(1-D-ribityl)lumazine + phosphate + 2 H2O + H(+) [RHEA:26152]
  Function: Catalyzes the formation of 6,7-dimethyl-8-ribityllumazine by condensation of 5-amino-6-(D-ribitylamino)uracil with 3,4-dihydroxy-2-butanone 4-phosphate. This is the penultimate step in the biosynthesis of riboflavin.
  Evidence for the pathway: by sequence model
